Glutathione metabolism in Acetobacter tropicalis
Subsystem of Ankrah2021 - Genome scale metabolic model of Drosophila gut microbe Acetobacter tropicalis (BioModels MODEL2002040004), a genome-scale metabolic model of Acetobacter tropicalis. It holds 3 reactions and 8 genes.

1. Glutathione oxidoreductase, EC 1.8.1.7
   Oxidized glutathione + H+ + NADPH <-> 2 Reduced glutathione + NADP+  (cytoplasm)
   Genes: AtDm6_2186

2. GTHRDH, EC 2.3.2.2
   Reduced glutathione + H2O -> Cys-Gly + L-Glutamate  (cytoplasm)
   Genes: AtDm6_1132 or AtDm6_3493 or AtDm6_1578

3. Alanyl aminopeptidase (cys-gly), EC 3.4.11.18, 3.4.11.15
   Cys-Gly + H2O -> L-Cysteine + Glycine  (cytoplasm)
   Genes: AtDm6_3492 or AtDm6_2120 or AtDm6_2461 or AtDm6_2198